Type: protein
Organism: Homo sapiens

Targets:
[this protein] up-regulates the activity of GNA11 by binding. PMID 35302493
[this protein] up-regulates the activity of GNA13 by binding. PMID 35302493
[this protein] up-regulates the activity of GNA14 by binding. PMID 35302493
[this protein] up-regulates the activity of GNA15 by binding. PMID 37742189, PMID 35302493
[this protein] up-regulates the activity of GNAI1 by binding. PMID 35302493
[this protein] up-regulates the activity of GNAI2 by binding. PMID 35302493
[this protein] up-regulates the activity of GNAO1 by binding. PMID 37742189, PMID 35302493
[this protein] up-regulates the activity of GNAQ by binding. PMID 37742189, PMID 35302493
[this protein] up-regulates the activity of GNAS by binding. PMID 35302493, PMID 37742189, PMID 12626323
[this protein] up-regulates the activity of GNAZ by binding. PMID 35302493

Regulator: GCGR
Identifier: P47871
Protein name: Glucagon receptor